Reaction: H2O + O2 + D-Serine <-> NH3 + H2O2 + 3-Hydroxypyruvate (SABIO-RK)

Caenorhabditis elegans: D-amino-acid oxidase (EC 1.4.3.3), daao-1 (Q95XG9). Source: Comparative characterization of three D-aspartate oxidases and one D-amino acid oxidase from Caenorhabditis elegans (PMID 20564561).
  H2O + D-Serine + O2 => H2O2 + 3-Hydroxypyruvate + NH3; cofactor FAD; rate law Michaelis-Menten; recombinant; pH 8.3, 37 °C; Km(D-Serine) 0.02 ± 0.0004 M, concentration(D-Serine) 0.002 to 0.08 M, kcat/Km(D-Serine) 75 M^-1 s^-1, concentration(FAD) 6e-05 M, kcat 1.51 ± 0.01 s^-1, concentration(unknown compound) 0.00027 to 0.067 mg/ml
Cyprinus carpio: D-amino-acid oxidase (EC 1.4.3.3), Q6TGN2. Source: Catalytic and structural characteristics of carp hepatopancreas D-amino acid oxidase expressed in Escherichia coli (PMID 15694590).
  D-Serine + H2O + O2 => H2O2 + NH3 + 3-Hydroxypyruvate; tissue hepatopancreas; rate law Michaelis-Menten; recombinant; pH 8, 37 °C; Vmax 0.0008833 mol s^-1 g^-1, Km(D-Serine) 0.000909 M, kcat/Km(D-Serine) 3.79e+04 M^-1 s^-1, kcat 34.5 s^-1
Homo sapiens: D-amino-acid oxidase (EC 1.4.3.3), DAO (P14920). Source: Structural basis of D-DOPA oxidation by D-amino acid oxidase: alternative pathway for dopamine biosynthesis (PMID 17303072).
  O2 + D-Serine + H2O => 3-Hydroxypyruvate + H2O2 + NH3; cofactor FAD; recombinant; pH 8.3, 25 °C; kcat 4 s^-1, Km(D-Serine) 0.0039 M, concentration(D-Serine) 0 to 0.1 M, concentration(FAD) 5e-05 M, kcat/Km(D-Serine) 1000 M^-1 s^-1, concentration(unknown compound) 0.0028 mg/ml
Homo sapiens: D-amino-acid oxidase (EC 1.4.3.3), DAO (P14920). Source: Comparative characterization of three D-aspartate oxidases and one D-amino acid oxidase from Caenorhabditis elegans (PMID 20564561).
  D-Serine + H2O + O2 => H2O2 + NH3 + 3-Hydroxypyruvate; tissue brain; cofactor FAD; rate law Michaelis-Menten; recombinant; pH 8.3, 37 °C; kcat 1.23 ± 0.05 s^-1, concentration(unknown compound) 0.00027 to 0.067 mg/ml, Km(D-Serine) 0.00642 ± 0.00088 M, concentration(D-Serine) 0.002 to 0.08 M, kcat/Km(D-Serine) 191 M^-1 s^-1, concentration(FAD) 6e-05 M
Sus scrofa: D-amino-acid oxidase (EC 1.4.3.3), DAO (P00371). Source: Effects of hydrogen bonds in association with flavin and substrate in flavoenzyme d-amino acid oxidase. The catalytic and structural roles of Gly313 and Thr317 (PMID 11754736).
  D-Serine + O2 + H2O => NH3 + H2O2 + 3-Hydroxypyruvate; tissue kidney; cofactor FAD; recombinant; pH 8.3, 25 °C; Km(D-Serine) 0.0036 M, kcat 3.1 s^-1, kcat/Km(D-Serine) 860 M^-1 s^-1, concentration(FAD) 2e-05 M, concentration(O2) 0.00024 M
  H2O + O2 + D-Serine => NH3 + H2O2 + 3-Hydroxypyruvate; tissue kidney; cofactor FAD; concentration(FAD) 2e-05 M, Km(D-Serine) 0.0227 M, kcat 0.75 s^-1, kcat/Km(D-Serine) 3 M^-1 s^-1, concentration(O2) 0.00024 M
  H2O + D-Serine + O2 => 3-Hydroxypyruvate + NH3 + H2O2; tissue kidney; cofactor FAD; recombinant; pH 8.3, 25 °C; kcat/Km(D-Serine) 560 M^-1 s^-1, concentration(FAD) 2e-05 M, kcat 2.7 s^-1, Km(D-Serine) 0.0048 M, concentration(O2) 0.00024 M
  O2 + D-Serine + H2O => H2O2 + 3-Hydroxypyruvate + NH3; tissue kidney; cofactor FAD; concentration(FAD) 2e-05 M, concentration(O2) 0.00024 M, kcat/Km(D-Serine) 90 M^-1 s^-1, kcat 1.8 s^-1, Km(D-Serine) 0.0208 M
Sus scrofa: D-amino-acid oxidase (EC 1.4.3.3), DAO (P00371). Source: Engineering the substrate specificity of porcine kidney D-amino acid oxidase by mutagenesis of the active-site lid (PMID 16751595).
  O2 + D-Serine + H2O => H2O2 + NH3 + 3-Hydroxypyruvate; tissue kidney; recombinant; pH 8.3, 25 °C; Km(D-Serine) 0.0033 M, concentration(unknown compound) 3.85e-05 M, concentration(O2) 0.00024 M, kcat 3 s^-1
  D-Serine + H2O + O2 => H2O2 + 3-Hydroxypyruvate + NH3; tissue kidney; concentration(Enzyme) 3.85e-05 M, kcat 2.167 s^-1, Km(D-Serine) 0.25 M, concentration(O2) 0.00024 M